Candidate Homo sapiens genes, from OCR of the figure and alias matching: PTEN, KRAS, CRB2, GRB2, BRAF, EPHA10, EPHA7, CAST, ERBB2, ERBB3

Caption: MEKi treatment (B) reduces pERK levels and leads to increased cell death. In contrast, PI3K inhibition (C) initially reduces AKT signaling but this reduction leads to enhanced expression of RTKs including IR, IGFR1, EphA10, EphA7, ErbB2 and ErbB3 presumably through relief of inhibition of FOXO proteins. Increased expression of these RTKs leads to their increased activation (likely through receptor homo- or heterodimerization) which in turn, stimulates rebound activation of MEK-ERK pathway which in turn, enhances survival and development of resistance. Combined inhibition of PI3K and MEK (D) prevents rebound activation of ERK in response to PI3K single agent treatment and helps overcomes resistance.
Paper: Bilateral blockade of MEK- and PI3K-mediated pathways downstream of mutant KRAS as a treatment approach for peritoneal mucinous malignancies. Murali R. Kuracha, et al. PLoS One. 2017;12(6):e0179510. PMC5480880, F6
Pathway figure: Bilateral blockade of MEK- and PI3K-mediated pathways downstream of mutant KRAS as a treatment approach for peritoneal mucinous malignancies
